# D-ornithine:oxygen oxidoreductase (deaminating)
KEGG reaction R02457

## Equation
D-Ornithine + H2O + Oxygen <=> 5-Amino-2-oxopentanoic acid + Ammonia + Hydrogen peroxide

## Compounds
  H2O (C00001, H2O)
  Oxygen (C00007, O2)
  Ammonia (C00014, NH3)
  Hydrogen peroxide (C00027, H2O2)
  D-Ornithine (C00515, C5H12N2O2)
  5-Amino-2-oxopentanoic acid (C01110, C5H9NO3)

## Substrate-product pairs
  D-Ornithine / 5-Amino-2-oxopentanoic acid (RC00006)
  Oxygen / Hydrogen peroxide (RC02755)

## Pathways
  D-Amino acid metabolism (map00470)
  Metabolic pathways (map01100)

## Enzymes
  D-amino-acid oxidase (EC 1.4.3.3)

## Orthologs
  D-amino-acid oxidase (DAO, aao, K00273): human DAO

## Cross-references
  RHEA: 78258
